One subsystem of Feist2007_EcMetabol_flux1 (BioModels MODEL3023609334), a genome-scale metabolic model of Escherichia coli: 307 reactions and 232 genes (part 1 of 3).

1. 1 2 diacylglycerol transport via flipping periplasm to cytoplasm n C120
   1 2 Diacyl sn glycerol didodecanoyl n C120 [periplasm] => 1 2 Diacyl sn glycerol didodecanoyl n C120 [cytosol]

2. 1 2 diacylglycerol transport via flipping periplasm to cytoplasm n C140
   1 2 Diacyl sn glycerol ditetradecanoyl n C140 [periplasm] => 1 2 Diacyl sn glycerol ditetradecanoyl n C140 [cytosol]

3. 1 2 diacylglycerol transport via flipping periplasm to cytoplasm n C141
   1 2 Diacyl sn glycerol ditetradec 7 enoyl n C141 [periplasm] => 1 2 Diacyl sn glycerol ditetradec 7 enoyl n C141 [cytosol]

4. 1 2 diacylglycerol transport via flipping periplasm to cytoplasm n C160
   1 2 Diacyl sn glycerol dihexadecanoyl n C160 [periplasm] => 1 2 Diacyl sn glycerol dihexadecanoyl n C160 [cytosol]

5. 1 2 diacylglycerol transport via flipping periplasm to cytoplasm n C161
   1 2 Diacyl sn glycerol dihexadec 9 enoyl n C161 [periplasm] => 1 2 Diacyl sn glycerol dihexadec 9 enoyl n C161 [cytosol]

6. 1 2 diacylglycerol transport via flipping periplasm to cytoplasm n C180
   1 2 Diacyl sn glycerol dioctadecanoyl n C180 [periplasm] => 1 2 Diacyl sn glycerol dioctadecanoyl n C180 [cytosol]

7. 1 2 diacylglycerol transport via flipping periplasm to cytoplasm n C181
   1 2 Diacyl sn glycerol dioctadec 11 enoyl n C181 [periplasm] => 1 2 Diacyl sn glycerol dioctadec 11 enoyl n C181 [cytosol]

8. R Propane 1 2 diol facilitated transport periplasm
   R Propane 1 2 diol [periplasm] <=> R Propane 1 2 diol [cytosol]

9. S Propane 1 2 diol facilitated transport periplasm
   S Propane 1 2 diol [periplasm] <=> S Propane 1 2 diol [cytosol]

10. 1 4 alpha D glucan transport via ABC system periplasm
   ATP [cytosol] + H2O [cytosol] + 1 4 alpha D glucan [periplasm] => 1 4 alpha D glucan [cytosol] + ADP [cytosol] + H [cytosol] + Phosphate [cytosol]
   Genes: malE and malF and malG and malK

11. 2 3 diaminopropionate transport in via proton symport
   2 3 diaminopropionate [periplasm] + H [periplasm] => 2 3 diaminopropionate [cytosol] + H [cytosol]

12. 2 Acyl sn glycero 3 phosphatidate n C120 transporter via facilitated diffusion periplasm
   2 dodecanoyl sn glycerol 3 phosphate [periplasm] => 2 dodecanoyl sn glycerol 3 phosphate [cytosol]
   Genes: lplT

13. 2 Acyl sn glycero 3 phosphatidate n C140 transporter via facilitated diffusion periplasm
   2 tetradecanoyl sn glycerol 3 phosphate [periplasm] => 2 tetradecanoyl sn glycerol 3 phosphate [cytosol]
   Genes: lplT

14. 2 Acyl sn glycero 3 phosphatidate n C141 transporter via facilitated diffusion periplasm
   2 tetradec 7 enoyl sn glycerol 3 phosphate [periplasm] => 2 tetradec 7 enoyl sn glycerol 3 phosphate [cytosol]
   Genes: lplT

15. 2 Acyl sn glycero 3 phosphatidate n C160 transporter via facilitated diffusion periplasm
   2 hexadecanoyl sn glycerol 3 phosphate [periplasm] => 2 hexadecanoyl sn glycerol 3 phosphate [cytosol]
   Genes: lplT

16. 2 Acyl sn glycero 3 phosphatidate n C161 transporter via facilitated diffusion periplasm
   2 hexadec 9 enoyl sn glycerol 3 phosphate [periplasm] => 2 hexadec 9 enoyl sn glycerol 3 phosphate [cytosol]
   Genes: lplT

17. 2 Acyl sn glycero 3 phosphatidate n C180 transporter via facilitated diffusion periplasm
   2 octadecanoyl sn glycerol 3 phosphate [periplasm] => 2 octadecanoyl sn glycerol 3 phosphate [cytosol]
   Genes: lplT

18. 2 Acyl sn glycero 3 phosphatidate n C181 transporter via facilitated diffusion periplasm
   2 octadec 11 enoyl sn glycerol 3 phosphate [periplasm] => 2 octadec 11 enoyl sn glycerol 3 phosphate [cytosol]
   Genes: lplT

19. 2 Acyl sn glycero 3 phosphoethanolamine n C120 transporter via facilitated diffusion periplasm
   2 Acyl sn glycero 3 phosphoethanolamine n C120 [periplasm] => 2 Acyl sn glycero 3 phosphoethanolamine n C120 [cytosol]
   Genes: lplT

20. 2 Acyl sn glycero 3 phosphoethanolamine n C140 transporter via facilitated diffusion periplasm
   2 Acyl sn glycero 3 phosphoethanolamine n C140 [periplasm] => 2 Acyl sn glycero 3 phosphoethanolamine n C140 [cytosol]
   Genes: lplT

21. 2 Acyl sn glycero 3 phosphoethanolamine n C141 transporter via facilitated diffusion periplasm
   2 Acyl sn glycero 3 phosphoethanolamine n C141 [periplasm] => 2 Acyl sn glycero 3 phosphoethanolamine n C141 [cytosol]
   Genes: lplT

22. 2 Acyl sn glycero 3 phosphoethanolamine n C160 transporter via facilitated diffusion periplasm
   2 Acyl sn glycero 3 phosphoethanolamine n C160 [periplasm] => 2 Acyl sn glycero 3 phosphoethanolamine n C160 [cytosol]
   Genes: lplT

23. 2 Acyl sn glycero 3 phosphoethanolamine n C161 transporter via facilitated diffusion periplasm
   2 Acyl sn glycero 3 phosphoethanolamine n C161 [periplasm] => 2 Acyl sn glycero 3 phosphoethanolamine n C161 [cytosol]
   Genes: lplT

24. 2 Acyl sn glycero 3 phosphoethanolamine n C180 transporter via facilitated diffusion periplasm
   2 Acyl sn glycero 3 phosphoethanolamine n C180 [periplasm] => 2 Acyl sn glycero 3 phosphoethanolamine n C180 [cytosol]
   Genes: lplT

25. 2 Acyl sn glycero 3 phosphoethanolamine n C181 transporter via facilitated diffusion periplasm
   2 Acyl sn glycero 3 phosphoethanolamine n C181 [periplasm] => 2 Acyl sn glycero 3 phosphoethanolamine n C181 [cytosol]
   Genes: lplT

26. 2 Acyl sn glycero 3 phosphoglycerol n C120 transporter via facilitated diffusion periplasm
   2 Acyl sn glycero 3 phosphoglycerol n C120 [periplasm] => 2 Acyl sn glycero 3 phosphoglycerol n C120 [cytosol]
   Genes: lplT

27. 2 Acyl sn glycero 3 phosphoglycerol n C140 transporter via facilitated diffusion periplasm
   2 Acyl sn glycero 3 phosphoglycerol n C140 [periplasm] => 2 Acyl sn glycero 3 phosphoglycerol n C140 [cytosol]
   Genes: lplT

28. 2 Acyl sn glycero 3 phosphoglycerol n C141 transporter via facilitated diffusion periplasm
   2 Acyl sn glycero 3 phosphoglycerol n C141 [periplasm] => 2 Acyl sn glycero 3 phosphoglycerol n C141 [cytosol]
   Genes: lplT

29. 2 Acyl sn glycero 3 phosphoglycerol n C160 transporter via facilitated diffusion periplasm
   2 Acyl sn glycero 3 phosphoglycerol n C160 [periplasm] => 2 Acyl sn glycero 3 phosphoglycerol n C160 [cytosol]
   Genes: lplT

30. 2 Acyl sn glycero 3 phosphoglycerol n C161 transporter via facilitated diffusion periplasm
   2 Acyl sn glycero 3 phosphoglycerol n C161 [periplasm] => 2 Acyl sn glycero 3 phosphoglycerol n C161 [cytosol]
   Genes: lplT

31. 2 Acyl sn glycero 3 phosphoglycerol n C180 transporter via facilitated diffusion periplasm
   2 Acyl sn glycero 3 phosphoglycerol n C180 [periplasm] => 2 Acyl sn glycero 3 phosphoglycerol n C180 [cytosol]
   Genes: lplT

32. 2 Acyl sn glycero 3 phosphoglycerol n C181 transporter via facilitated diffusion periplasm
   2 Acyl sn glycero 3 phosphoglycerol n C181 [periplasm] => 2 Acyl sn glycero 3 phosphoglycerol n C181 [cytosol]
   Genes: lplT

33. 5 Dehydro D gluconate transport via proton symport reversible periplasm
   5 Dehydro D gluconate [periplasm] + H [periplasm] <=> 5 Dehydro D gluconate [cytosol] + H [cytosol]
   Genes: idnT

34. acetoacetate transport via proton symport periplasm
   Acetoacetate [periplasm] + H [periplasm] <=> Acetoacetate [cytosol] + H [cytosol]
   Genes: atoE

35. acetaldehyde reversible transport periplasm
   Acetaldehyde [periplasm] <=> Acetaldehyde [cytosol]
   Genes: none (spontaneous)

36. N Acetyl D glucosamine transport via PEPPyr PTS periplasm
   Phosphoenolpyruvate [cytosol] + N Acetyl D glucosamine [periplasm] => N Acetyl D glucosamine 6 phosphate [cytosol] + Pyruvate [cytosol]
   Genes: (crr and ptsG and ptsH and ptsI) or (nagE and ptsH and ptsI)

37. pyruvate reversible transport via proton symport periplasm
   H [periplasm] + Pyruvate [periplasm] <=> H [cytosol] + Pyruvate [cytosol]

38. N acetyl D mannosamine transport via PTS periplasm
   Phosphoenolpyruvate [cytosol] + N Acetyl D mannosamine [periplasm] => N Acetyl D mannosamine 6 phosphate [cytosol] + Pyruvate [cytosol]
   Genes: manX and manY and manZ and ptsH and ptsI

39. N acetylmuramate transport via PEPPyr PTS periplasm
   Phosphoenolpyruvate [cytosol] + N Acetylmuramate [periplasm] => N acetylmuramate 6 phosphate [cytosol] + Pyruvate [cytosol]
   Genes: crr and murP and ptsH and ptsI

40. N acetylneuraminate proton symport periplasm
   N Acetylneuraminate [periplasm] + H [periplasm] => N Acetylneuraminate [cytosol] + H [cytosol]
   Genes: nanT

41. O Acetyl L serine export via facilitated transport
   O Acetyl L serine [cytosol] => O Acetyl L serine [periplasm]
   Genes: eamB or eamA

42. acetate reversible transport via proton symport periplasm
   Acetate [periplasm] + H [periplasm] <=> Acetate [cytosol] + H [cytosol]

43. NaAcetate symport periplasm
   Acetate [periplasm] + Sodium [periplasm] => Acetate [cytosol] + Sodium [cytosol]
   Genes: actP

44. adenine transport via proton symport reversible periplasm
   Adenine [periplasm] + H [periplasm] <=> Adenine [cytosol] + H [cytosol]
   Genes: xanP

45. adenosine transport in via proton symport periplasm
   Adenosine [periplasm] + H [periplasm] => Adenosine [cytosol] + H [cytosol]
   Genes: nupG or nupC

46. adenosine transport in via proton symport reversible periplasm
   Adenosine [periplasm] + H [periplasm] <=> Adenosine [cytosol] + H [cytosol]
   Genes: xapB

47. Adenosylcobalamin transport via ABC system periplasm
   ATP [cytosol] + H2O [cytosol] + Adenosylcobalamin [periplasm] => Adenosylcobalamin [cytosol] + ADP [cytosol] + H [cytosol] + Phosphate [cytosol]
   Genes: btuC and btuD and btuF

48. 2 oxoglutarate reversible transport via symport periplasm
   2 Oxoglutarate [periplasm] + H [periplasm] <=> 2 Oxoglutarate [cytosol] + H [cytosol]
   Genes: kgtP

49. D alanyl D alanine DalaDala transport via ABC system periplasm
   ATP [cytosol] + H2O [cytosol] + D Alanyl D alanine [periplasm] => ADP [cytosol] + D Alanyl D alanine [cytosol] + H [cytosol] + Phosphate [cytosol]
   Genes: (ddpA and ddpB and ddpC and ddpD and ddpF) or (dppA and dppB and dppC and dppD and dppF)

50. L alanine transport via ABC system periplasm
   ATP [cytosol] + H2O [cytosol] + L Alanine [periplasm] => ADP [cytosol] + L Alanine [cytosol] + H [cytosol] + Phosphate [cytosol]
   Genes: livF and livG and livH and livJ and livM

51. L alanine transport in via proton symport periplasm
   L Alanine [periplasm] + H [periplasm] => L Alanine [cytosol] + H [cytosol]
   Genes: cycA

52. L alanine transport in via sodium symport periplasm
   L Alanine [periplasm] + Sodium [periplasm] => L Alanine [cytosol] + Sodium [cytosol]
   Genes: yaaJ

53. allantoin transport in via proton symport periplasm
   Allantoin [periplasm] + H [periplasm] <=> Allantoin [cytosol] + H [cytosol]
   Genes: allW

54. D allose transport via ABC system periplasm
   ATP [cytosol] + H2O [cytosol] + D Allose [periplasm] => ADP [cytosol] + D Allose [cytosol] + H [cytosol] + Phosphate [cytosol]
   Genes: alsA and alsB and alsC

55. aerobactin transport via ABC system periplasm
   ATP [cytosol] + H2O [cytosol] + Aerobactin [periplasm] => ADP [cytosol] + Aerobactin [cytosol] + H [cytosol] + Phosphate [cytosol]
   Genes: fhuB and fhuC and fhuD

56. L ascorbate transport via PEPPyr PTS periplasm
   Phosphoenolpyruvate [cytosol] + L Ascorbate [periplasm] => L ascorbate 6 phosphate [cytosol] + Pyruvate [cytosol]
   Genes: ptsH and ptsI and ulaC and ulaB and ulaA

57. L asparagine transport via ABC system periplasm
   ATP [cytosol] + H2O [cytosol] + L Asparagine [periplasm] => ADP [cytosol] + L Asparagine [cytosol] + H [cytosol] + Phosphate [cytosol]

58. L asparagine reversible transport via proton symport periplasm
   L Asparagine [periplasm] + H [periplasm] <=> L Asparagine [cytosol] + H [cytosol]
   Genes: ansP

59. arsenite efflux via ATP hydrolysis periplasm, EC 3.6.3.16
   arsenite [cytosol] + ATP [cytosol] + H2O [cytosol] => ADP [cytosol] + H [cytosol] + Phosphate [cytosol] + arsenite [periplasm]
   Genes: arsB

60. L aspartate transport via ABC system periplasm, EC 3.6.3.21
   ATP [cytosol] + H2O [cytosol] + L Aspartate [periplasm] => ADP [cytosol] + L Aspartate [cytosol] + H [cytosol] + Phosphate [cytosol]
   Genes: gltI and gltJ and gltK and gltL

61. Aspartate transport via proton symport 2 H periplasm
   L Aspartate [periplasm] + 2 H [periplasm] => L Aspartate [cytosol] + 2 H [cytosol]
   Genes: dctA

62. L asparate transport via proton symport 3 H periplasm
   L Aspartate [periplasm] + 3 H [periplasm] => L Aspartate [cytosol] + 3 H [cytosol]
   Genes: dcuA or dcuB

63. L aspartate transport in via proton symport periplasm
   L Aspartate [periplasm] + H [periplasm] => L Aspartate [cytosol] + H [cytosol]
   Genes: gltP

64. beta alanine transport in via proton symport periplasm
   beta Alanine [periplasm] + H [periplasm] => beta Alanine [cytosol] + H [cytosol]
   Genes: cycA

65. butanesulfonate transport via ABC system periplasm
   ATP [cytosol] + H2O [cytosol] + butanesulfonate [periplasm] => ADP [cytosol] + butanesulfonate [cytosol] + H [cytosol] + Phosphate [cytosol]
   Genes: (ssuA and ssuB and ssuC) or (tauA and tauB and tauC)

66. Butyrate transport via proton symport reversible periplasm
   Butyrate n C40 [periplasm] + H [periplasm] <=> Butyrate n C40 [cytosol] + H [cytosol]
   Genes: atoE

67. Cobinamide transport via ABC system uptake periplasm, EC 3.6.3.33
   ATP [cytosol] + H2O [cytosol] + Cobinamide [periplasm] => ADP [cytosol] + Cobinamide [cytosol] + H [cytosol] + Phosphate [cytosol]
   Genes: btuC and btuD and btuF

68. Cob 1 alamin transport via ABC system periplasm, EC 3.6.3.33
   ATP [cytosol] + H2O [cytosol] + Cob I alamin [periplasm] => ADP [cytosol] + Cob I alamin [cytosol] + H [cytosol] + Phosphate [cytosol]
   Genes: btuC and btuD and btuF

69. L Cysteinylglycine Cys Gly transport via ABC system periplasm
   ATP [cytosol] + H2O [cytosol] + Cys Gly [periplasm] => ADP [cytosol] + Cys Gly [cytosol] + H [cytosol] + Phosphate [cytosol]
   Genes: dppA and dppB and dppC and dppD and dppF

70. choline transport via ABC system periplasm
   ATP [cytosol] + H2O [cytosol] + Choline [periplasm] => ADP [cytosol] + Choline [cytosol] + H [cytosol] + Phosphate [cytosol]
   Genes: yehW and yehX and yehY and osmF

71. choline transport via proton symport periplasm
   Choline [periplasm] + H [periplasm] => Choline [cytosol] + H [cytosol]
   Genes: betT or yeaV

72. CO2 transporter via diffusion periplasm
   CO2 [periplasm] <=> CO2 [cytosol]
   Genes: none (spontaneous)

73. coprogen transport via ABC system periplasm
   ATP [cytosol] + H2O [cytosol] + coprogen [periplasm] => ADP [cytosol] + coprogen [cytosol] + H [cytosol] + Phosphate [cytosol]
   Genes: fhuB and fhuC and fhuD

74. L carnitine transport via ABC system periplasm
   ATP [cytosol] + H2O [cytosol] + L Carnitine [periplasm] => ADP [cytosol] + L Carnitine [cytosol] + H [cytosol] + Phosphate [cytosol]
   Genes: proV and proW and proX

75. L carnitine outward transport H antiport
   L Carnitine [periplasm] + H [periplasm] <=> L Carnitine [cytosol] + H [cytosol]
   Genes: proP

76. Carnitinebutyrobetaine antiporter periplasm
   gamma butyrobetaine [cytosol] + L Carnitine [periplasm] => L Carnitine [cytosol] + gamma butyrobetaine [periplasm]
   Genes: caiT

77. cytosine transport in via proton symport periplasm
   Cytosine [periplasm] + H [periplasm] => Cytosine [cytosol] + H [cytosol]
   Genes: codB

78. crotonobetaine transport via ABC system periplasm
   ATP [cytosol] + H2O [cytosol] + crotonobetaine [periplasm] => ADP [cytosol] + crotonobetaine [cytosol] + H [cytosol] + Phosphate [cytosol]
   Genes: proV and proW and proX

79. cronobetaine outward transport H antiport
   crotonobetaine [periplasm] + H [periplasm] <=> crotonobetaine [cytosol] + H [cytosol]
   Genes: proP

80. Cyanate transport via proton symport periplasm
   Cyanate CNO [periplasm] + H [periplasm] => Cyanate CNO [cytosol] + H [cytosol]
   Genes: cynX

81. D cysteine uptake via ABC system periplasm
   ATP [cytosol] + H2O [cytosol] + D Cysteine [periplasm] => ADP [cytosol] + D Cysteine [cytosol] + H [cytosol] + Phosphate [cytosol]

82. cytidine transport in via proton symport periplasm
   Cytidine [periplasm] + H [periplasm] => Cytidine [cytosol] + H [cytosol]
   Genes: nupG or nupC

83. cytidine transport in via proton symport reversible periplasm
   Cytidine [periplasm] + H [periplasm] <=> Cytidine [cytosol] + H [cytosol]
   Genes: xapB

84. deoxyadenosine transport in via proton symport periplasm
   Deoxyadenosine [periplasm] + H [periplasm] => Deoxyadenosine [cytosol] + H [cytosol]
   Genes: nupC or nupG

85. D alanine transport in via proton symport periplasm
   D Alanine [periplasm] + H [periplasm] => D Alanine [cytosol] + H [cytosol]
   Genes: cycA

86. M diaminopimelic acid ABC transport periplasm
   ATP [cytosol] + H2O [cytosol] + meso 2 6 Diaminoheptanedioate [periplasm] => meso 2 6 Diaminoheptanedioate [cytosol] + ADP [cytosol] + H [cytosol] + Phosphate [cytosol]

87. deoxycytidine transport in via proton symport periplasm
   Deoxycytidine [periplasm] + H [periplasm] => Deoxycytidine [cytosol] + H [cytosol]
   Genes: nupG or nupC

88. 2 dehydro 3 deoxy D gluconate transport via proton symport reversible periplasm
   2 Dehydro 3 deoxy D gluconate [periplasm] + H [periplasm] <=> 2 Dehydro 3 deoxy D gluconate [cytosol] + H [cytosol]
   Genes: kdgT

89. deoxyguanosine transport in via proton symport periplasm
   Deoxyguanosine [periplasm] + H [periplasm] => Deoxyguanosine [cytosol] + H [cytosol]
   Genes: nupG

90. Dihydroxyacetone transport via facilitated diffusion periplasm
   Dihydroxyacetone [periplasm] <=> Dihydroxyacetone [cytosol]

91. deoxyinosine transport in via proton symport periplasm
   Deoxyinosine [periplasm] + H [periplasm] => Deoxyinosine [cytosol] + H [cytosol]
   Genes: nupG

92. D serine transport in via proton symport periplasm
   H [periplasm] + D Serine [periplasm] => H [cytosol] + D Serine [cytosol]
   Genes: cycA

93. deoxyuridine transport in via proton symport periplasm
   Deoxyuridine [periplasm] + H [periplasm] => Deoxyuridine [cytosol] + H [cytosol]
   Genes: nupC or nupG

94. D lactate transport via proton symport periplasm
   H [periplasm] + D Lactate [periplasm] <=> H [cytosol] + D Lactate [cytosol]
   Genes: lldP or glcA

95. ethanolamine transport in via proton symport
   Ethanolamine [periplasm] + H [periplasm] => Ethanolamine [cytosol] + H [cytosol]

96. ethanesulfonate transport via ABC system periplasm
   ATP [cytosol] + H2O [cytosol] + ethanesulfonate [periplasm] => ADP [cytosol] + ethanesulfonate [cytosol] + H [cytosol] + Phosphate [cytosol]
   Genes: ssuA and ssuB and ssuC

97. ethanol reversible transport via proton symport periplasm
   Ethanol [periplasm] + H [periplasm] <=> Ethanol [cytosol] + H [cytosol]

98. Fructose 6 phosphate transport via phosphate antiport periplasm
   2 Phosphate [cytosol] + D Fructose 6 phosphate [periplasm] => D Fructose 6 phosphate [cytosol] + 2 Phosphate [periplasm]
   Genes: uhpT

99. formaldehyde transport via diffusion periplasm
   Formaldehyde [periplasm] <=> Formaldehyde [cytosol]
   Genes: none (spontaneous)

100. enterochelin transport secretion
   Enterochelin [cytosol] + H [periplasm] => H [cytosol] + Enterochelin [periplasm]
   Genes: entS

101. Fructoselysine transport via proton symport periplasm
   fructoselysine [periplasm] + H [periplasm] => fructoselysine [cytosol] + H [cytosol]
   Genes: frlA

102. D fructuronate transport via proton symport reversible periplasm
   D Fructuronate [periplasm] + H [periplasm] <=> D Fructuronate [cytosol] + H [cytosol]
   Genes: gntP

103. Fructose transport via PEPPyr PTS f6p generating periplasm
   Phosphoenolpyruvate [cytosol] + D Fructose [periplasm] => D Fructose 6 phosphate [cytosol] + Pyruvate [cytosol]
   Genes: manX and manY and manZ and ptsH and ptsI

104. D fructose transport via PEPPyr PTS periplasm
   Phosphoenolpyruvate [cytosol] + D Fructose [periplasm] => D Fructose 1 phosphate [cytosol] + Pyruvate [cytosol]
   Genes: fruA and fruB and ptsH and ptsI

105. L fucose transport via proton symport periplasm
   L Fucose [periplasm] + H [periplasm] <=> L Fucose [cytosol] + H [cytosol]
   Genes: fucP

106. Fumarate transport via proton symport 2 H periplasm
   Fumarate [periplasm] + 2 H [periplasm] => Fumarate [cytosol] + 2 H [cytosol]
   Genes: dctA

Subsystem: Transport  Inner Membrane